Prosolanapyrone III (cpd21173) in ModelSEED biochemistry

formula C18H22O4, charge 0, mass 302.0; SMILES C/C=C/C=C/CCCC/C=C/c1cc(OC)c(C=O)c(=O)o1; InChIKey KINNIEOBQSTCFI-JHHIBIJLSA-N

Synonyms: 4-Methoxy-2-oxo-6-(1E,7E,9E)-undeca-1,7,9-trien-1-yl-2H-pyran-3-carboxaldehyde; 4-methoxy-2-oxo-6-(1E,7E,9E)-1,7,9-undecatrienyl-2H-pyran-3-carboxaldehyde; 4-methoxy-2-oxo-6-[(1E,7E,9E)-undeca-1,7,9-trien-1-yl]-2H-pyran-3-carbaldehyde

KEGG C19934; MetaCyc CPD-13656; ChEBI 63164

Formed in:
- O2 + Prosolanapyrone II => H2O2 + Prosolanapyrone III (rxn16648, EC 1.1.3.42)
Consumed in:
- Prosolanapyrone III => (-)-Solanapyrone A (rxn16756, EC 5.5.1.20)